MPI (Homo sapiens): relations recorded in PathBank
The pairs below are inferred automatically from reactions and complexes. Any citations are for those, not for the pair itself.

MPI catalyses a step that follows the step catalysed by GNPDA1 [PMID 3080572, 8307007, 9438414, 9525984, 9585601, 9714720 and 5 more].
MPI catalyses a step that precedes the step catalysed by GFPT1 [PMID 1460020, 10198162, 11842094].